Organism: Homo sapiens
Source: PhosphoSitePlus regulatory sites

Modified sites with a known effect (2):
- S246 phosphorylation: TDYIQLLsEIAKEQG | function: molecular association, regulation; enzymatic activity, induced | process: apoptosis, altered; apoptosis, induced | protein binding: PACT (induced) | note: PKR enzymatic activity induced; activates PKR | PMID 16982605; 21526770; 22473766
- S287 phosphorylation: PITVCHGsGISCGNA | function: molecular association, regulation; enzymatic activity, induced | process: apoptosis, altered; apoptosis, induced | protein binding: PACT (induced); TRBP (disrupted) | note: PKR enzymatic activity induced; activates PKR | PMID 16982605; 21526770; 22473766; 26231208

Protein: PRKRA (protein activator of interferon induced protein kinase EIF2AK2)
Protein type: Activator; RNA processing; RNA-binding
UniProt: O75569
